Proposed model for the protective mechanism of CPE against CKD-induced HAS
C-Phycoerythrin Prevents Chronic Kidney Disease-Induced Systemic Arterial Hypertension, Avoiding Oxidative Stress and Vascular Dysfunction in Remanent Functional Kidney. Oscar Iván Florencio-Santiago, et al. Mar Drugs. 2024 Aug;22(8). PMC11355432, F7

The proposed model for the protective mechanism of CPE against CKD-induced HAS. Left: 5/6 NFx induces RAAS overactivation, leading to an increase in Ang II. This results in the upregulation of AT1R and the downregulation of AT2R and Mas1. These alterations establish a vasopressive state, reducing the GFR and allowing for the accumulation of uremic compounds. The sustained production of ROS, LP, and PC surpasses endogenous antioxidant systems, causing oxidative stress-mediated cellular damage and inflammation in the endothelium and smooth vascular muscle of the arteriole. This inflammatory environment triggers the expression of iNOS and the further oxidation of NO· to ONOO−, contributing to nitrative stress. Simultaneously, cellular damage leads to depletion in the glomeruli filtering barrier by diminishing nephrin and podocin, allowing for the occurrence of proteinuria. The persistent overactivation of RAAS increases the peripheral swiftness of arteries, culminating in endothelial dysfunction and the establishment of SAH. This perpetuates the decline in the GFR and the progression of CKD. Upon oral-gavage administration, CPE undergoes digestion, releasing chromo-peptides and PEB. These components mitigate ROS-mediated cellular damage through scavenging. Additionally, CPE prevents dysregulation in vasomodulation by normalizing the expression of AT1R, AT2R, and the Mas1/Akt1/eNOS pathway. Through these mechanisms, CPE maintains kidney function and prevents the establishment of SAH. CKD: Chronic kidney disease; BUN: Blood ureic nitrogen; GFR: Glomerular filtration rate; RAAS: Renin angiotensin aldosterone system; SBP: Systolic blood pressure; DBP: Diastolic blood pressure; MAP: Mean arterial pressure; ROS: Reactive oxygen species; LP: Lipid peroxidation; PC: Protein carbonylation; CPE: C-phycoerythrin; PEB: Phycoerythrobilin. Dash line represents reduced pathway; bold line represents increased pathway. Created with Biorender.com

Automatic matches of the figure's words to Homo sapiens gene names (unchecked): CPE, ACE2, DBP, PC
